Glycine biosynthesis in Ligilactobacillus salivarius (strain UCC118) (Lactobacillus salivarius)

Class: Amino-acid biosynthesis

Sub-pathway: glycine from L-serine
Step 1 of 1: Serine hydroxymethyltransferase, gene glyA (LSL_0878), UniProt Q1WTR3, EC 2.1.2.1
  (6R)-5,10-methylene-5,6,7,8-tetrahydrofolate + glycine + H2O = (6S)-5,6,7,8-tetrahydrofolate + L-serine [RHEA:15481]
  Cofactors: pyridoxal 5'-phosphate
  Location: Cytoplasm
  Function: Catalyzes the reversible interconversion of serine and glycine with tetrahydrofolate (THF) serving as the one-carbon carrier. This reaction serves as the major source of one-carbon groups required for the biosynthesis of purines, thymidylate, methionine, and other important biomolecules. Also exhibits THF-independent aldolase activity toward beta-hydroxyamino acids, producing glycine and aldehydes, via a retro-aldol mechanism.
  Evidence for the pathway: by sequence model
